A KEGG ortholog group

[Functional classification]
  KEGG Orthology (KO) > Brite Hierarchies > Protein families: genetic information processing > Ubiquitin system
  KEGG Orthology (KO) > Brite Hierarchies > Protein families: genetic information processing > DNA repair and recombination proteins
  Enzymes > 2. Transferases > 2.3  Acyltransferases > 2.3.2  Aminoacyltransferases > 2.3.2.27  RING-type E3 ubiquitin transferase
  Ubiquitin system > Ubiquitin ligases (E3) > Single Ring-finger type E3 > Other single Ring-finger type E3
  DNA repair and recombination proteins > Eukaryotic type > TLS (translesion DNA synthesis) factors > Rad6 epistasis group

Name of this ortholog: SWI/SNF-related matrix-associated actin-dependent regulator of chromatin subfamily A3
KEGG ortholog K15711
Symbol: SMARCA3, HLTF
EC: 5.6.2., 2.3.2.27

[Genes in model organisms]
  Homo sapiens (human): HLTF
  Mus musculus (house mouse): Hltf
  Arabidopsis thaliana (thale cress): AT5G05130
  Rattus norvegicus (rat): Hltf
  Danio rerio (zebrafish): hltf
  Oryza sativa japonica (Japanese rice): 4344076

[References]
  Unk I et al. Human HLTF functions as a ubiquitin ligase for proliferating cell nuclear antigen polyubiquitination. Proc Natl Acad Sci U S A 105:3768-73 (2008) doi:10.1073/pnas.0800563105
  Motegi A et al. Polyubiquitination of proliferating cell nuclear antigen by HLTF and SHPRH prevents genomic instability from stalled replication forks. Proc Natl Acad Sci U S A 105:12411-6 (2008) doi:10.1073/pnas.0805685105
